L-isoleucine biosynthesis in Acinetobacter baumannii (strain AB307-0294)

Class: Amino-acid biosynthesis

Sub-pathway: L-isoleucine from 2-oxobutanoate
Step 2 of 4: Ketol-acid reductoisomerase (NADP(+)), gene ilvC (ABBFA_003011), UniProt B7H047, EC 1.1.1.86
  (2R)-2,3-dihydroxy-3-methylbutanoate + NADP(+) = (2S)-2-acetolactate + NADPH + H(+) [RHEA:22068]
  (2R,3R)-2,3-dihydroxy-3-methylpentanoate + NADP(+) = (S)-2-ethyl-2-hydroxy-3-oxobutanoate + NADPH + H(+) [RHEA:13493]
  Cofactors: Mg(2+)
  Function: Involved in the biosynthesis of branched-chain amino acids (BCAA). Catalyzes an alkyl-migration followed by a ketol-acid reduction of (S)-2-acetolactate (S2AL) to yield (R)-2,3-dihydroxy-isovalerate. In the isomerase reaction, S2AL is rearranged via a Mg-dependent methyl migration to produce 3-hydroxy-3-methyl-2-ketobutyrate (HMKB). In the reductase reaction, this 2-ketoacid undergoes a metal-dependent reduction by NADPH to yield (R)-2,3-dihydroxy-isovalerate.
  Evidence for the pathway: by sequence model
Step 3 of 4: Dihydroxy-acid dehydratase, gene ilvD (ABBFA_000026), UniProt B7GUZ8, EC 4.2.1.9
  (2R)-2,3-dihydroxy-3-methylbutanoate => 3-methyl-2-oxobutanoate + H2O [RHEA:24809]
  (2R,3R)-2,3-dihydroxy-3-methylpentanoate => (S)-3-methyl-2-oxopentanoate + H2O [RHEA:27694]
  Cofactors: [2Fe-2S] cluster, Mg(2+)
  Evidence for the pathway: by sequence model
